Influence of ROS induced by microplastics on macrophage metabolism, function, and polarization
Mitigating microplastic-induced organ Damage: Mechanistic insights from the microplastic-macrophage axes. Yinxing Cui, et al. Redox Biol. 2025 Jul;84(NA). PMC12150179, F2

Influence of ROS induced by microplastics on macrophage metabolism, function, and polarization. When macrophages ingest microplastics (MPs), the subsequent generation of reactive oxygen species (ROS) triggers a spectrum of cell death modalities, encompassing apoptosis, necrosis, ferroptosis, pyroptosis, and autophagic cell death. For example, MPs stimulate ROS production, leading to the upregulation of Bax, subsequently activates caspase 9 and caspase 3, thereby intensifying the apoptotic cascade. Additionally, MPs elevate mitochondrial ROS levels, which in turn activate necrosomes, initiating necrotic cell death. Moreover, MPs facilitate cell ferroptosis by augmenting ROS accumulation and lipid peroxidation. Simultaneously, NLRP3 becomes activated and engages with ASC, resulting in the proteolytic maturation of caspase-1. This matured caspase-1 then converts pro-IL-1β and pro-IL-18 into their active forms, IL-1 β and IL-18, respectively, thereby inducing pyroptosis. Furthermore, MP-induced ROS contribute to the formation of protein misfolding aggregates, inducing endoplasmic reticulum (ER) stress. ROS also phosphorylates AMP-activated protein kinase (AMPK) and inhibits the AKT/mammalian target of rapamycin (mTOR) pathway, both actions reinforcing autophagic cell death. Notably, MP-triggered ROS initiates persistent mitophagy, causing lysosomal damage that liberates calcium ions. These calcium ions promote histone citrullination, thereby further inducing chromatin decondensation. Additionally, the activation of NF-κB signaling enhances the production of inflammatory cytokines, including TNF-α, IL-6, and IL-8, amplifying the inflammatory response and exacerbating cellular injury and demise. The interaction between nitric oxide (NO) and ROS further intensifies oxidative stress, disrupting iron homeostasis and promoting ferroptosis. Furthermore, ROS promotes the polarization of macrophages towards the pro-inflammatory M1 phenotype, thereby augmenting the inflammatory response and cell death

Candidate Homo sapiens genes, from OCR of the figure and alias matching: NOS2, MTOR, GPX4, ATM, BAS, CGAS, RIPK3, TFRC, NLRP3, GSDMD, CCL2, MT-CO2, CD40, CD86, CD36, CD163
